MNXR205184: reaction in the MetaNetX namespace

Reaction: CMP (MNXM1103302) + GD1c (MNXM1563987) = CMP-N-acetyl-beta-neuraminate (MNXM1103953) + GM1b (MNXM1563995)
Not balanced or not checked.

The same reaction in each source database:
- VMH HMR_0822: CMP-N-acetyl-beta-neuraminate(2-) + GM1b => h + CMP + GD1c
- VMH ST8SIA54g: CMP-N-acetyl-beta-neuraminate(2-) + GM1b => h + CMP + GD1c
